Possible Homo sapiens genes, matched automatically to the figure's text: SFRP4, KREMEN1, CXXC4, CSNK1A1, ZNRF3, CTNNB1, ZEB1, SNAI2, SNAI1

Caption: (Left panel) MCPIP1 regulates the levels of miRNA thereby actively influencing the levels of SFRP4, KREMEN1, ZNRF3, CXXC4 and CSNK1A1 and inhibiting the Wnt pathway by inactivating β-catenin and consequently inhibiting the EMT process. (Right panel) The loss of MCPIP1 RNase activity protects miRNA-519a-3p, miRNA-519b-3p, and miRNA-520c-3p from degradation; these miRNAs mature and inhibit the expression of negative regulators of the Wnt/β-catenin pathway, thus regulating the level of active β-catenin and the EMT process.
Paper: MCPIP1 inhibits Wnt/β-catenin signaling pathway activity and modulates epithelial-mesenchymal transition during clear cell renal cell carcinoma progression by targeting miRNAs. Judyta Gorka, et al. Oncogene. 2021;40(50):6720-6735. PMC8677621, F8
Pathway figure: Possible mechanism by which MCPIP1 regulates the EMT process and the Beta-catenin level
